MNXR159178: Metabolism (Formation/Degradation) of LeuTrp

Reaction: L-leucine + L-tryptophan = Leucyl-Tryptophan + H2O
Mass and charge balanced.
Compounds:
- L-leucine (MNXM1106761; chebi:57427), C6H13NO2, charge 0, SMILES CC(C)C[C@H]([NH3+])C(=O)[O-]
- L-tryptophan (MNXM741553; chebi:57912), C11H12N2O2, charge 0, SMILES [NH3+][C@@H](CC1=CNC2=C1C=CC=C2)C(=O)[O-]
- Leucyl-Tryptophan (MNXM744770; biggM:leutrp), C17H23N3O3, charge 0, SMILES CC(C)C[C@@H](N)C(=O)N[C@@H](CC1=CNC2=C1C=CC=C2)C(=O)O
- H2O (WATER; mnx:WATER), H2O, charge 0, SMILES [H]O[H]

The same reaction in each source database:
- BiGG LEUTRPr (Metabolism (Formation/Degradation) of LeuTrp): L-Leucine + L-Tryptophan = H2O H2O + Leucyl-Tryptophan
- VMH LEUTRPr: Water + Leucyl-Tryptophan => L-leucine + L-tryptophan
